Reaction: H2O + Starch <-> Starch + Dextrin (SABIO-RK)
Pathways: Starch and sucrose metabolism
KEGG Reaction: R02108

Glycine max: alpha-amylase (EC 3.2.1.1), LOC100792499 (F9W2W3). Source: Alpha-amylase from germinating soybean (Glycine max) seeds--purification, characterization and sequential similarity of conserved and catalytic amino acid residues (PMID 20655076).
  - H2O + Starch => Starch + Dextrin; tissue germ; cofactor Ca2+; rate law Michaelis-Menten; pH 5.5; kcat 280 s^-1, specific enz. activity 0.0064 katal g^-1, Km(Starch) 0.71 mg/ml, concentration(Starch) 0 to 10 mg/ml
Lactobacillus amylovorus: alpha-amylase (EC 3.2.1.1), Q48502. Source: Starch-binding domain affects catalysis in two Lactobacillus alpha-amylases (PMID 15640201).
  - H2O + Starch => Starch + Dextrin; rate law Michaelis-Menten; pH 5, 63 °C; concentration(unknown compound) 1e+04 M s^-1, concentration(Starch) 0 to 40 mg/ml, kcat/Km(Starch) 1.6e+04 l g^-1 s^-1, Km(Starch) 1.97 ± 0.11 mg/ml, kcat 3.1e+04 s^-1
  - H2O + Starch => Starch + Dextrin; rate law Michaelis-Menten; pH 5, 63 °C; concentration(Starch) 0 to 40 mg/ml, kcat 1400 s^-1, Km(Starch) 5.24 ± 0.31 mg/ml, concentration(unknown compound) 1e+04 M s^-1, kcat/Km(Starch) 260 l g^-1 s^-1
Lactobacillus plantarum: alpha-amylase (EC 3.2.1.1), O06915. Source: Starch-binding domain affects catalysis in two Lactobacillus alpha-amylases (PMID 15640201).
  - Starch + H2O => Starch + Dextrin; rate law Michaelis-Menten; pH 5, 63 °C; kcat 3800 s^-1, concentration(Starch) 0 to 40 mg/ml, Km(Starch) 1.92 ± 0.09 mg/ml, concentration(unknown compound) 1e+04 M s^-1, kcat/Km(Starch) 2e+04 l g^-1 s^-1
  - H2O + Starch => Dextrin + Starch; rate law Michaelis-Menten; pH 5, 63 °C; kcat 240 s^-1, kcat/Km(Starch) 18 l g^-1 s^-1, concentration(unknown compound) 1e+04 M s^-1, concentration(Starch) 0 to 40 mg/ml, Km(Starch) 13 ± 1.31 mg/ml